MNXR181423: alcohol dehydrogenase [NAD(P)+]

Reaction: (2-cis,6-cis)-farnesol + NADP(+) = H(+) + NADPH + (11R)-dihydroartemisinic aldehyde
Mass and charge balanced.
Compounds:
- (2-cis,6-cis)-farnesol (MNXM1107775; chebi:42680), C15H26O, charge 0, SMILES CC(C)=CCC/C(C)=C\CC/C(C)=C\CO
- NADP(+) (MNXM5; chebi:58349), C21H25N7O17P3, charge -3, SMILES NC(=O)C1=CC=C[N+]([C@@H]2O[C@H](COP(=O)([O-])OP(=O)([O-])OC[C@H]3O[C@@H](N4C=NC5=C4N=CN=C5N)[C@H](OP(=O)([O-])[O-])[C@@H]3O)[C@@H](O)[C@H]2O)=C1
- H(+) (MNXM1; mnx:PROTON), H, charge 1, SMILES [H+]
- NADPH (MNXM738702; chebi:57783), C21H26N7O17P3, charge -4, SMILES NC(=O)C1=CN([C@@H]2O[C@H](COP(=O)([O-])OP(=O)([O-])OC[C@H]3O[C@@H](N4C=NC5=C4N=CN=C5N)[C@H](OP(=O)([O-])[O-])[C@@H]3O)[C@@H](O)[C@H]2O)C=CC1
- (11R)-dihydroartemisinic aldehyde (MNXM9378; chebi:64691), C15H24O, charge 0, SMILES CC1=C[C@H]2[C@@H](CC1)[C@H](C)CC[C@H]2[C@@H](C)C=O
EC numbers: 1.1.1.71 (alcohol dehydrogenase [NAD(P)(+)])

The same reaction in each source database:
- ModelSEED rxn36090 (alcohol dehydrogenase [NAD(P)+]; ALCOHOL-DEHYDROGENASE-NADP+-RXN.c.metaexp.CPD-7558_CPD-9101_NADP_NADPH; alcohol dehydrogenase [NAD(P)]; alcohol:NAD(P)+ oxidoreductase; aldehyde reductase (NADPH/NADH); retinal reductase): NADP + (2Z,6Z)-3,7,11-trimethyldodeca-2,6,10-trien-1-ol = NADPH + H+ + (11R)-dihydroartemisinic aldehyde
